# NarL regulon (part 1 of 2)

Organism: Escherichia coli K-12 MG1655
Source: RegulonDB 14.5
Regulator type: transcription factor
Targets: 126 genes (38 activated, 81 repressed, 7 both)
Sequences: binding site in capitals, flanks in lower case

NarL, "nitrate/nitrite response regulator NarL," is a transcriptional dual regulator of many anaerobic electron transport and fermentation-related genes in the response to the availability of high concentrations of nitrate or nitrite . NarL activates expression of 51 operons in response to nitrate, mostly genes needed for nitrate respiration. NarL represses 41 operons involved in alternative respiratory pathways, such as fumarate reduction or fermentation of simple sugars . The response regulator NarL belongs to the LuxR/UhpA family and is part of the two-component system NarX-NarL. There is intensive cross-regulation with the paralogous two-component system NarQ-NarP . Each of the sensors, NarX and NarQ, is able to phosphorylate NarL and NarP, leading to the activation of both proteins. In the absence of nitrate and nitrite, NarX and NarQ stimulate the dephosphorylation of NarL-P and NarP-P .

Regulated transcription units and genes:
- ogt (promoter ogtp): ogt, methylated-DNA—[protein]-cysteine S-methyltransferase
    activator when phosphorylated, site ttatctttttGGTGGTAtggctgctga at -41.0 from the transcription start; confirmed evidence (binding of purified proteins; site mutation; gene expression analysis). PMID 19245365, 32662815
    activator when phosphorylated, site cctatccactTATCTTTttggtggtat at -50.0 from the transcription start; confirmed evidence (binding of purified proteins; site mutation; gene expression analysis). PMID 19245365, 32662815
    activator when phosphorylated, site gtacttactaTTCGTTAgtcttgccct at -74.0 from the transcription start; confirmed evidence (binding of purified proteins; site mutation; gene expression analysis). PMID 19245365, 32662815
    activator when phosphorylated, site cgaaactgggTACTTACtattcgttag at -83.0 from the transcription start; confirmed evidence (binding of purified proteins; site mutation; gene expression analysis). PMID 19245365, 32662815
- ynfEFGH-dmsD (promoter ynfEp, sigma70): ynfE, putative selenate reductase YnfE; ynfF, putative selenate reductase YnfF; ynfG, putative oxidoreductase YnfG; ynfH, putative menaquinol dehydrogenase; dmsD, redox enzyme maturation protein DmsD
    repressor when phosphorylated, site ttaacccaaaATGGGTAgactccctct at -14.0 from the transcription start; strong evidence (automated inference based on similarity to consensus sequences; binding of purified proteins). PMID 19251855
    repressor when phosphorylated, site taataattctTAACCCAaaatgggtag at -23.0 from the transcription start; strong evidence (automated inference based on similarity to consensus sequences; binding of purified proteins). PMID 19251855
- dpiBA (promoter dpiBp2): dpiB, sensor histidine kinase DpiB; dpiA, DNA-binding transcriptional dual regulator DpiA
    repressor when phosphorylated, site acattttaatTACATCCgtcaaagagg at 25.0 from the transcription start; weak evidence (automated inference based on similarity to consensus sequences). PMID 22101843
- dpiBA (promoter dpiBp1): dpiB, sensor histidine kinase DpiB; dpiA, DNA-binding transcriptional dual regulator DpiA
    repressor when phosphorylated, site atacatcctaAGGAGTAtttcggcgtg at 20.0 from the transcription start; weak evidence (automated inference based on similarity to consensus sequences). PMID 22101843
- citCDEFXG (promoter citCp2): citC, citrate lyase synthetase; citD, citrate lyase acyl carrier protein; citE, citrate lyase β subunit; citF, citrate lyase α subunit; citX, apo-citrate lyase phosphoribosyl-dephospho-CoA transferase; citG, triphosphoribosyl-dephospho-CoA synthase
    repressor when phosphorylated, site cacgccgaaaTACTCCTtaggatgtat at 37.0 from the transcription start; weak evidence (automated inference based on similarity to consensus sequences). PMID 22101843
- ydeP (promoter ydePp, sigma70): ydeP, putative oxidoreductase YdeP
    activator when phosphorylated; strong evidence (binding of purified proteins; gene expression analysis). PMID 26010043
- ompW (promoter ompWp): ompW, outer membrane protein W
    repressor when phosphorylated, site gatcatttgtTACTCCAATGTAGGTAtattcgtcac at -18.5 from the transcription start; strong evidence (binding of purified proteins; automated inference based on similarity to consensus sequences; gene expression analysis). PMID 27303386, 7854119, 8437517
- hyaABCDEF (promoter hyaAp2, sigma38): hyaA, hydrogenase 1 small subunit; hyaB, hydrogenase 1 large subunit; hyaC, hydrogenase 1 cytochrome b subunit; hyaD, putative hydrogenase 1 maturation protease HyaD; hyaE, putative HyaA chaperone; hyaF, protein HyaF
    repressor when phosphorylated, site aaagtttcacTACGCTTtattaacaat at -10.0 from the transcription start; weak evidence (a person inferred or reviewed a computer inference of sequence function based on similarity to a consensus sequence.; gene expression analysis). PMID 10537212
    repressor when phosphorylated, site ttattaacaaTACTTTCtggcgacgtg at 7.0 from the transcription start; weak evidence (a person inferred or reviewed a computer inference of sequence function based on similarity to a consensus sequence.; gene expression analysis). PMID 10537212
- adhE (promoter adhEp, sigma38): adhE, fused acetaldehyde-CoA dehydrogenase and Fe-dependent alcohol dehydrogenasealdehyde/alcohol dehydrogenase AdhE
    repressor when phosphorylated, site acgtaatcagTACCCAGaagtgagtaa at 81.0 from the transcription start; weak evidence (a person inferred or reviewed a computer inference of sequence function based on similarity to a consensus sequence.; gene expression analysis). PMID 10601216, 1744060
    repressor when phosphorylated, site gtacccagaaGTGAGTAatcttgctta at 90.0 from the transcription start; weak evidence (a person inferred or reviewed a computer inference of sequence function based on similarity to a consensus sequence.; gene expression analysis). PMID 10601216, 1744060
- frdABCD (promoter frdAp2, sigma38): frdA, fumarate reductase flavoprotein subunit; frdB, fumarate reductase [Fe-S] protein; frdC, fumarate reductase membrane protein FrdC; frdD, fumarate reductase membrane protein FrdD
    repressor when phosphorylated, site tatactgttgTACCTATaaaggagcag at -4.0 from the transcription start; strong evidence (author statement; a person inferred or reviewed a computer inference of sequence function based on similarity to a consensus sequence.; binding of purified proteins; quantitative reverse transcription polymerase chain reaction evidence). PMID 36178515, 8057356
    repressor when phosphorylated, site gtacctataaAGGAGCAgtggaatagc at 6.0 from the transcription start; strong evidence (a person inferred or reviewed a computer inference of sequence function based on similarity to a consensus sequence.; binding of purified proteins; quantitative reverse transcription polymerase chain reaction evidence). PMID 36178515, 8057356
    repressor when phosphorylated, site aaaggagcagTGGAATAgcgttcgcag at 14.0 from the transcription start; strong evidence (a person inferred or reviewed a computer inference of sequence function based on similarity to a consensus sequence.; binding of purified proteins; quantitative reverse transcription polymerase chain reaction evidence). PMID 36178515, 8057356
    repressor when phosphorylated, site catcagactaTACTGTTgtacctataa at -12.0 from the transcription start; strong evidence (a person inferred or reviewed a computer inference of sequence function based on similarity to a consensus sequence.; binding of purified proteins; quantitative reverse transcription polymerase chain reaction evidence). PMID 36178515, 8057356
    repressor when phosphorylated, site atttcagactTATCCATcagactatac at -26.0 from the transcription start; strong evidence (a person inferred or reviewed a computer inference of sequence function based on similarity to a consensus sequence.; binding of purified proteins; quantitative reverse transcription polymerase chain reaction evidence). PMID 36178515, 8057356
- ynfEFGH-dmsD (promoter ynfEp2, sigma38): ynfE, putative selenate reductase YnfE; ynfF, putative selenate reductase YnfF; ynfG, putative oxidoreductase YnfG; ynfH, putative menaquinol dehydrogenase; dmsD, redox enzyme maturation protein DmsD
    repressor when phosphorylated, site taataattctTAACCCAaaatgggtag at -23.0 from the transcription start; strong evidence (automated inference based on similarity to consensus sequences; binding of purified proteins). PMID 19251855
    repressor when phosphorylated, site ttaacccaaaATGGGTAgactccctct at -14.0 from the transcription start; strong evidence (automated inference based on similarity to consensus sequences; binding of purified proteins). PMID 19251855
- narGHJI (promoter narGp, sigma70): narG, nitrate reductase A subunit α; narH, nitrate reductase A subunit β; narJ, nitrate reductase 1 molybdenum cofactor assembly chaperone; narI, nitrate reductase A subunit γ
    activator when phosphorylated, site aggggtatctTAGGAATttactttatt at -79.0 from the transcription start; strong evidence (electrophoretic mobility shift assay with purified protein evidence; a person inferred or reviewed a computer inference of sequence function based on similarity to a consensus sequence.; binding of purified proteins; gene expression analysis; quantitative reverse transcription polymerase chain reaction evidence). PMID 1528882, 36178515, 7050087, 8057356
    activator when phosphorylated, site cttaggaattTACTTTAtttttcatcc at -71.0 from the transcription start; strong evidence (electrophoretic mobility shift assay with purified protein evidence; a person inferred or reviewed a computer inference of sequence function based on similarity to a consensus sequence.; binding of purified proteins; gene expression analysis; quantitative reverse transcription polymerase chain reaction evidence). PMID 1528882, 36178515, 7050087, 8057356
    activator when phosphorylated, site ttatttttcaTCCCCATcactcttgat at -57.0 from the transcription start; strong evidence (electrophoretic mobility shift assay with purified protein evidence; a person inferred or reviewed a computer inference of sequence function based on similarity to a consensus sequence.; binding of purified proteins; gene expression analysis; quantitative reverse transcription polymerase chain reaction evidence). PMID 1528882, 36178515, 7050087, 8057356
    activator when phosphorylated, site attaatatgtTACCCATggggaatact at -208.0 from the transcription start; strong evidence (electrophoretic mobility shift assay with purified protein evidence; a person inferred or reviewed a computer inference of sequence function based on similarity to a consensus sequence.; binding of purified proteins; gene expression analysis; quantitative reverse transcription polymerase chain reaction evidence). PMID 1528882, 36178515, 7050087, 8057356
    activator when phosphorylated, site attatcctaaAGGGGTAtcttaggaat at -89.0 from the transcription start; confirmed evidence (electrophoretic mobility shift assay with purified protein evidence; a person inferred or reviewed a computer inference of sequence function based on similarity to a consensus sequence.; binding of purified proteins; site mutation; gene expression analysis). PMID 1528882, 36178515, 7050087, 8057356, 8736541
    activator when phosphorylated, site tactccttaaTACCCATctgcataaaa at -185.0 from the transcription start; confirmed evidence (electrophoretic mobility shift assay with purified protein evidence; a person inferred or reviewed a computer inference of sequence function based on similarity to a consensus sequence.; binding of purified proteins; site mutation; gene expression analysis; quantitative reverse transcription polymerase chain reaction evidence). PMID 1528882, 36178515, 7050087, 8057356, 8736541
    activator when phosphorylated, site tggtggctgtTAATTATcctaaagggg at -101.0 from the transcription start; confirmed evidence (electrophoretic mobility shift assay with purified protein evidence; a person inferred or reviewed a computer inference of sequence function based on similarity to a consensus sequence.; binding of purified proteins; site mutation; gene expression analysis; quantitative reverse transcription polymerase chain reaction evidence). PMID 1528882, 36178515, 7050087, 8057356, 8736541, 8501030, 9302020
    activator when phosphorylated, site ccatggggaaTACTCCTtaatacccat at -195.0 from the transcription start; confirmed evidence (a person inferred or reviewed a computer inference of sequence function based on similarity to a consensus sequence.; binding of purified proteins; site mutation; gene expression analysis). PMID 1528882, 7050087, 8057356, 8736541
- narK (promoter narKp1, sigma70): narK, nitrate:nitrite antiporter NarK; narS, putative small regulatory RNA NarS
    activator when phosphorylated, site tttatgaagtCACTGTActcactatgg at -103.0 from the transcription start; strong evidence (a person inferred or reviewed a computer inference of sequence function based on similarity to a consensus sequence.; binding of purified proteins). PMID 8057356
    activator when phosphorylated, site aatatcaatgATAGATAaagttatctt at -67.0 from the transcription start; strong evidence (a person inferred or reviewed a computer inference of sequence function based on similarity to a consensus sequence.; binding of purified proteins). PMID 8057356
    activator when phosphorylated, site atgggtaatgATAAATAtcaatgatag at -80.0 from the transcription start; strong evidence (a person inferred or reviewed a computer inference of sequence function based on similarity to a consensus sequence.; binding of purified proteins). PMID 8057356
    activator when phosphorylated, site tgtactcactATGGGTAatgataaata at -90.0 from the transcription start; strong evidence (a person inferred or reviewed a computer inference of sequence function based on similarity to a consensus sequence.; binding of purified proteins). PMID 8057356
    activator when phosphorylated, site ttacatcggtAAGGGTAgggattttac at -154.0 from the transcription start; strong evidence (a person inferred or reviewed a computer inference of sequence function based on similarity to a consensus sequence.; binding of purified proteins). PMID 8057356
    activator when phosphorylated, site gtcgctttacATCGGTAagggtaggga at -160.0 from the transcription start; strong evidence (a person inferred or reviewed a computer inference of sequence function based on similarity to a consensus sequence.; binding of purified proteins). PMID 8057356
    activator when phosphorylated, site tatttgccgtGTGGTTAgtcgctttac at -177.0 from the transcription start; strong evidence (a person inferred or reviewed a computer inference of sequence function based on similarity to a consensus sequence.; binding of purified proteins). PMID 8057356
    activator when phosphorylated, site ggctgaagtaTACCCATacccggaaag at -214.0 from the transcription start; strong evidence (a person inferred or reviewed a computer inference of sequence function based on similarity to a consensus sequence.; binding of purified proteins). PMID 8057356
    activator when phosphorylated, site cggaaagagtTACTCCTtatttgccgt at -194.0 from the transcription start; confirmed evidence (a person inferred or reviewed a computer inference of sequence function based on similarity to a consensus sequence.; binding of purified proteins; site mutation). PMID 1474901, 8057356
    activator when phosphorylated, site gaagtcactgTACTCACtatgggtaat at -98.0 from the transcription start; strong evidence (a person inferred or reviewed a computer inference of sequence function based on similarity to a consensus sequence.; binding of purified proteins). PMID 8057356, 1474901
- nirBDC-cysG (promoter nirBp, sigma70): nirB, nitrite reductase (NADH) large subunit; nirD, nitrite reductase (NADH) small subunit; nirC, nitrite transporter NirC; cysG, siroheme synthase
    activator when phosphorylated, site atcagcaataTACCCATtaaggagtat at -74.0 from the transcription start; confirmed evidence (binding of purified proteins; binding of cellular extracts; site mutation; gene expression analysis; high-throughput dna affinity purification (dap) sequencing). PMID 11004182, 15225315, 9302020, 34824476, 8437517
    activator when phosphorylated, site atacccattaAGGAGTAtataaaggtg at -65.0 from the transcription start; confirmed evidence (binding of purified proteins; binding of cellular extracts; site mutation; gene expression analysis; high-throughput dna affinity purification (dap) sequencing). PMID 11004182, 15225315, 9302020, 34824476, 8437517
- frdABCD (promoter frdAp, sigma70): frdA, fumarate reductase flavoprotein subunit; frdB, fumarate reductase [Fe-S] protein; frdC, fumarate reductase membrane protein FrdC; frdD, fumarate reductase membrane protein FrdD
    repressor when phosphorylated, site atttcagactTATCCATcagactatac at -26.0 from the transcription start; strong evidence (a person inferred or reviewed a computer inference of sequence function based on similarity to a consensus sequence.; binding of purified proteins; quantitative reverse transcription polymerase chain reaction evidence). PMID 36178515, 8057356
    repressor when phosphorylated, site catcagactaTACTGTTgtacctataa at -12.0 from the transcription start; strong evidence (a person inferred or reviewed a computer inference of sequence function based on similarity to a consensus sequence.; binding of purified proteins; quantitative reverse transcription polymerase chain reaction evidence). PMID 36178515, 8057356
    repressor when phosphorylated, site aaaggagcagTGGAATAgcgttcgcag at 14.0 from the transcription start; strong evidence (a person inferred or reviewed a computer inference of sequence function based on similarity to a consensus sequence.; binding of purified proteins; quantitative reverse transcription polymerase chain reaction evidence). PMID 36178515, 8057356
    repressor when phosphorylated, site gtacctataaAGGAGCAgtggaatagc at 6.0 from the transcription start; strong evidence (a person inferred or reviewed a computer inference of sequence function based on similarity to a consensus sequence.; binding of purified proteins; quantitative reverse transcription polymerase chain reaction evidence). PMID 36178515, 8057356
    repressor when phosphorylated, site tatactgttgTACCTATaaaggagcag at -4.0 from the transcription start; strong evidence (author statement; a person inferred or reviewed a computer inference of sequence function based on similarity to a consensus sequence.; binding of purified proteins; quantitative reverse transcription polymerase chain reaction evidence). PMID 36178515, 8057356
- dmsABC (promoter dmsAp1, sigma70): dmsA, dimethyl sulfoxide reductase subunit A; dmsB, dimethyl sulfoxide reductase subunit B; dmsC, dimethyl sulfoxide reductase subunit C
    repressor when phosphorylated, site gaacaataatTACTCCTcacttacacg at -27.0 from the transcription start; strong evidence (binding of purified proteins; binding of cellular extracts). PMID 12079504, 8437517
    repressor when phosphorylated, site ttacacgtaaTACTACTttcgagtgaa at -7.0 from the transcription start; strong evidence (binding of purified proteins; binding of cellular extracts). PMID 12079504, 8437517
    repressor when phosphorylated, site agtgaaaatcTACCTATctctttgatt at 15.0 from the transcription start; strong evidence (binding of purified proteins; a person inferred or reviewed a computer inference of sequence function based on similarity to a consensus sequence.). PMID 12079504, 8437517
- nikABCDER (promoter nikAp1): nikA, Ni(2+) ABC transporter periplasmic binding protein; nikB, Ni(2+) ABC transporter membrane subunit NikB; nikC, Ni(2+) ABC transporter membrane subunit NikC; nikD, Ni(2+) ABC transporter ATP binding subunit NikD; nikE, Ni(2+) ABC transporter ATP binding subunit NikE; nikR, DNA-binding transcriptional repressor NikR
    repressor when phosphorylated; weak evidence (gene expression analysis). PMID 16159764
- napFDAGHBC-ccmABCDEFGH (promoter napFp1, sigma70): napF, ferredoxin-type protein; napD, NapA signal peptide-binding chaperone NapD; napA, periplasmic nitrate reductase subunit NapA; napG, ferredoxin-type protein NapG; napH, ferredoxin-type protein NapH; napB, periplasmic nitrate reductase cytochrome c550 protein; napC, menaquinol—cytochrome c reductase NapC; ccmA, cytochrome c maturation protein A; ccmB, cytochrome c maturation protein B; ccmC, cytochrome c maturation protein C; ccmD, cytochrome c maturation protein D; ccmE, periplasmic heme chaperone; ccmF, holocytochrome c synthase CcmF component; ccmG, thiol:disulfide oxidoreductase CcmG; ccmH, holocytochrome c synthase CcmH component
    repressor when phosphorylated, site ttaccccgatCGGGGTAtgcatctttg at -40.0 from the transcription start; strong evidence (a person inferred or reviewed a computer inference of sequence function based on similarity to a consensus sequence.; site mutation; gene expression analysis). PMID 13129959, 7643383, 9696769
    repressor when phosphorylated, site ctacaggtttTACCCCGatcggggtat at -49.0 from the transcription start; strong evidence (a person inferred or reviewed a computer inference of sequence function based on similarity to a consensus sequence.; site mutation; gene expression analysis). PMID 13129959, 7643383, 9696769
- adhE (promoter adhEp1, sigma70): adhE, fused acetaldehyde-CoA dehydrogenase and Fe-dependent alcohol dehydrogenasealdehyde/alcohol dehydrogenase AdhE
    repressor when phosphorylated, site gtacccagaaGTGAGTAatcttgctta at 90.0 from the transcription start; weak evidence (a person inferred or reviewed a computer inference of sequence function based on similarity to a consensus sequence.; gene expression analysis). PMID 10601216, 1744060
    repressor when phosphorylated, site acgtaatcagTACCCAGaagtgagtaa at 81.0 from the transcription start; weak evidence (a person inferred or reviewed a computer inference of sequence function based on similarity to a consensus sequence.; gene expression analysis). PMID 10601216, 1744060
- dcuB-fumB (promoter dcuBp1, sigma70): dcuB, anaerobic C4-dicarboxylate transporter DcuB; fumB, fumarase B
    repressor when phosphorylated, site gggttcacacATGTTATttactatcca at 24.0 from the transcription start; weak evidence (a person inferred or reviewed a computer inference of sequence function based on similarity to a consensus sequence.; gene expression analysis). PMID 9852003
    repressor when phosphorylated, site actatccaacTTATCATaatactgata at 43.0 from the transcription start; weak evidence (a person inferred or reviewed a computer inference of sequence function based on similarity to a consensus sequence.; gene expression analysis). PMID 9852003
    repressor when phosphorylated, site cgcgagggttCACACATgttatttact at 19.0 from the transcription start; weak evidence (a person inferred or reviewed a computer inference of sequence function based on similarity to a consensus sequence.; gene expression analysis). PMID 9852003
    repressor when phosphorylated, site aatttaaataGGATTATcgcgagggtt at 2.0 from the transcription start; weak evidence (a person inferred or reviewed a computer inference of sequence function based on similarity to a consensus sequence.; gene expression analysis). PMID 9852003
    repressor when phosphorylated, site aaacagttcaTACAAAAcagaacgtga at -45.0 from the transcription start; weak evidence (a person inferred or reviewed a computer inference of sequence function based on similarity to a consensus sequence.; gene expression analysis). PMID 9852003
    repressor when phosphorylated, site atattcactgTGAGGTAtttgctaaag at -109.0 from the transcription start; weak evidence (a person inferred or reviewed a computer inference of sequence function based on similarity to a consensus sequence.; gene expression analysis). PMID 9852003
- adhE (promoter adhEp2, sigma38): adhE, fused acetaldehyde-CoA dehydrogenase and Fe-dependent alcohol dehydrogenasealdehyde/alcohol dehydrogenase AdhE
    repressor when phosphorylated, site acgtaatcagTACCCAGaagtgagtaa at -24.0 from the transcription start; weak evidence (a person inferred or reviewed a computer inference of sequence function based on similarity to a consensus sequence.; gene expression analysis). PMID 10601216
    repressor when phosphorylated, site gtacccagaaGTGAGTAatcttgctta at -15.0 from the transcription start; weak evidence (a person inferred or reviewed a computer inference of sequence function based on similarity to a consensus sequence.; gene expression analysis). PMID 10601216
- napFDAGHBC-ccmABCDEFGH (promoter napFp2, sigma70): napF, ferredoxin-type protein; napD, NapA signal peptide-binding chaperone NapD; napA, periplasmic nitrate reductase subunit NapA; napG, ferredoxin-type protein NapG; napH, ferredoxin-type protein NapH; napB, periplasmic nitrate reductase cytochrome c550 protein; napC, menaquinol—cytochrome c reductase NapC; ccmA, cytochrome c maturation protein A; ccmB, cytochrome c maturation protein B; ccmC, cytochrome c maturation protein C; ccmD, cytochrome c maturation protein D; ccmE, periplasmic heme chaperone; ccmF, holocytochrome c synthase CcmF component; ccmG, thiol:disulfide oxidoreductase CcmG; ccmH, holocytochrome c synthase CcmH component
    repressor when phosphorylated, site ttaccccgatCGGGGTAtgcatctttg at -37.0 from the transcription start; strong evidence (a person inferred or reviewed a computer inference of sequence function based on similarity to a consensus sequence.; site mutation; gene expression analysis). PMID 13129959, 7643383, 9696769
    repressor when phosphorylated, site ctacaggtttTACCCCGatcggggtat at -46.0 from the transcription start; strong evidence (a person inferred or reviewed a computer inference of sequence function based on similarity to a consensus sequence.; site mutation; gene expression analysis). PMID 13129959, 7643383, 9696769

Encoded by: narL
Also called: NarR; NarL; nitrate/nitrite response regulator NarL; FrdR
Active forms: DNA-binding transcriptional dual regulator NarL-phosphorylated
